MNXR192710: glutaredoxin:hydroperoxide oxidoreductase

Reaction: ROH + glutaredoxin disulfide + H2O = glutaredoxin + ROOH
Not balanced or not checked.
Compounds:
- ROH (MNXM162349; keggC:C01335), H4O*, charge 0, SMILES [H]O[*]([H])([H])[H]
- glutaredoxin disulfide (MNXM163397; chebi:48466)
- H2O (WATER; mnx:WATER), H2O, charge 0, SMILES [H]O[H]
- glutaredoxin (MNXM2524; chebi:48465)
- ROOH (MNXM730050; keggC:C15498), H4O2*, charge 0, SMILES [H]OO[*]([H])([H])[H]
EC numbers: 1.11.1.25 (glutaredoxin-dependent peroxiredoxin)

The same reaction in each source database:
- KEGG R12571 (glutaredoxin:hydroperoxide oxidoreductase): Glutaredoxin + ROOH <=> Glutaredoxin disulfide + H2O + ROH
